Organism: Salmonella choleraesuis (strain SC-B67)

Member: Undecaprenyl phosphate-alpha-4-amino-4-deoxy-L-arabinose arabinosyl transferase, gene arnT (SCH_2302), UniProt Q57M54, EC 2.4.2.43
  4-amino-4-deoxy-alpha-L-arabinopyranosyl di-trans,octa-cis-undecaprenyl phosphate + lipid IVA = lipid IIA + di-trans,octa-cis-undecaprenyl phosphate.
  Location: Cell inner membrane; Multi-pass membrane protein
  Function: Catalyzes the transfer of the L-Ara4N moiety of the glycolipid undecaprenyl phosphate-alpha-L-Ara4N to lipid A. The modified arabinose is attached to lipid A and is required for resistance to polymyxin and cationic antimicrobial peptides.
  Evidence for the pathway: by sequence model

Pathway: 4-amino-4-deoxy-beta-L-arabinose-lipid A biosynthesis (lipopolysaccharide metabolism) in Salmonella choleraesuis (strain SC-B67).
